Relations of Homo sapiens LPCAT3 in HumanCyc, through Pathway Commons
These relations were computed from reaction records, so a cited paper may support only one of the underlying steps.

LPCAT3 catalyses a step that follows the step catalysed by AGK; ENPP2 [PMID 14998370]; LCAT; OC90; PLA2G10; PLA2G12A; PLA2G1B [PMID 6352085]; PLA2G2A [PMID 1904318, 2925608, 2925633, 8083230, 9417066, 9705332 and 23 more]; PLA2G2D; PLA2G2E; PLA2G2F; PLA2G3; PLA2G4A [PMID 1904318, 2002059, 2925608, 2925633, 8083230, 9417066 and 24 more]; PLA2G4B [PMID 1904318, 2925608, 2925633, 8083230, 9417066, 9705332 and 23 more]; PLA2G4C [PMID 1904318, 2925608, 8083230, 9417066, 9705332, 10085124 and 21 more]; PLA2G4D [PMID 1904318, 2925608, 2925633, 8083230, 9417066, 9705332 and 23 more]; PLA2G4E [PMID 2925633, 9417066, 10092647, 10336645, 12359733, 15695510 and 16 more]; PLA2G4F [PMID 1904318, 2925608, 2925633, 8083230, 9417066, 9705332 and 23 more]; PLA2G5; PLA2G6 [PMID 1904318, 2925608, 2925633, 8083230, 9417066, 9705332 and 23 more]; PLAAT3 [PMID 1904318, 2925608, 2925633, 8083230, 9417066, 9705332 and 24 more]; PLB1; PNPLA8 [PMID 1904318, 2925608, 2925633, 8083230, 9417066, 9705332 and 23 more].
LPCAT3 catalyses a step that precedes the step catalysed by AACS [PMID 7061490, 12623130, 16243729, 16704971, 16864775, 17182612 and 8 more]; ABCB1 [PMID 8898203]; ABCB4; ABHD14B [PMID 31478652]; ACAA1 [PMID 6766863, 11330072]; ACAA2 [PMID 18371312]; ACAT1 [PMID 5725512, 17371050]; ACAT2 [PMID 15733928]; ACLY [PMID 1371749, 16243729, 16704971, 16864775, 17182612, 18195019 and 12 more]; ACSBG1 [PMID 10954726, 12975357, 16243729, 16371355, 16704971, 16864775 and 7 more]; ACSBG2 [PMID 10954726, 12975357, 16243729, 16371355, 16704971, 16864775 and 7 more]; ACSF3 [PMID 21846720]; ACSL1 [PMID 10548543, 16243729, 16704971, 16864775, 17182612, 17379924 and 7 more]; ACSL3 [PMID 10548543, 11889465, 12525535, 16243729, 16704971, 16864775 and 11 more]; ACSL6 [PMID 10548543, 15655248, 16243729, 16704971, 16864775, 17182612 and 8 more]; ACSM1 [PMID 10434065, 11470804]; ACSM3; ACSM4; ACSM5; ACSM6; ACSS1; ACSS2 [PMID 10843999, 16243729, 16704971, 16864775, 17182612, 18195019 and 5 more]; ACSS3; ALDH1B1; ALDH3A1.
LPCAT3 catalyses a step that precedes the step catalysed by ALDH3B1; ALDH3B2; ALDH6A1 [PMID 1527093, 10947204]; BCKDHA [PMID 2365818, 3718468, 9621512]; BCKDHB [PMID 2365818, 3718468, 9621512]; CPT1A [PMID 9691089]; CPT1B [PMID 9344464]; CPT1C; CPT2 [PMID 1528846]; DBT [PMID 2365818, 3718468, 9621512]; DHTKD1 [PMID 23141293]; DLD [PMID 2365818, 3718468, 9621512]; HADHB [PMID 7639525]; LCAT; LRAT [PMID 9920938]; OC90; PLA2G10; PLA2G12A; PLA2G1B [PMID 6352085]; PLA2G2A [PMID 1904318, 2925608, 2925633, 8083230, 9417066, 9705332 and 23 more]; PLA2G2D; PLA2G2E; PLA2G2F; PLA2G3; PLA2G4A [PMID 1904318, 2002059, 2925608, 2925633, 3346321, 8083230 and 29 more].
LPCAT3 catalyses a step that precedes the step catalysed by PLA2G4B [PMID 1904318, 2925608, 2925633, 8083230, 9417066, 9705332 and 23 more]; PLA2G4C [PMID 1904318, 2925608, 8083230, 9417066, 9705332, 10085124 and 21 more]; PLA2G4D [PMID 1904318, 2925608, 2925633, 8083230, 9417066, 9705332 and 23 more]; PLA2G4E [PMID 2925633, 9417066, 10092647, 10336645, 12359733, 15695510 and 16 more]; PLA2G4F [PMID 1904318, 2925608, 2925633, 8083230, 9417066, 9705332 and 23 more]; PLA2G5; PLA2G6 [PMID 1904318, 2925608, 2925633, 3346321, 8083230, 8228618 and 28 more]; PLAAT1 [PMID 16243729, 16704971, 16864775, 17182612, 18195019, 18287005 and 7 more]; PLAAT2 [PMID 16243729, 16704971, 16864775, 17182612, 18195019, 18287005 and 7 more]; PLAAT3 [PMID 1904318, 2925608, 2925633, 8083230, 9417066, 9705332 and 26 more]; PLAAT4 [PMID 16243729, 16704971, 16864775, 17182612, 18195019, 18287005 and 7 more]; PLAAT5 [PMID 16243729, 16704971, 16864775, 17182612, 18195019, 18287005 and 8 more]; PLB1; PLD1 [PMID 8530346, 9140189, 9582313, 9761774, 16243729, 16704971 and 6 more]; PLD2 [PMID 8530346, 9140189, 9582313, 9761774, 16243729, 16704971 and 5 more]; PLD3 [PMID 8530346, 9140189, 9761774, 16243729, 16704971, 16864775 and 4 more]; PLD4 [PMID 8530346, 9140189, 9761774, 16243729, 16704971, 16864775 and 4 more]; PLD6 [PMID 8530346, 9140189, 9761774, 16243729, 16704971, 16864775 and 4 more]; PNPLA8 [PMID 1904318, 2925608, 2925633, 8083230, 9417066, 9705332 and 23 more]; PTDSS1 [PMID 9642289, 16243729, 16704971, 16864775, 17182612, 18195019 and 3 more]; SAMD8; SCP2 [PMID 10706581]; SGMS1 [PMID 17449912]; SGMS2; SLC27A2 [PMID 10198260, 10479480, 10749848, 11980911, 16243729, 16704971 and 10 more].
LPCAT3 catalyses a step that precedes the step catalysed by SLC27A4 [PMID 15653672]; SLC27A5 [PMID 10479480, 10749848, 11980911, 16243729, 16704971, 16864775 and 7 more].
LPCAT3 controls consumption of 1-O-acyl-sn-glycero-3-phosphocholine(1+) [PMID 16243729, 16704971, 16864775, 17182612, 18195019, 18458083 and 1 more].
LPCAT3 controls production of 1,2-diacyl-sn-glycero-3-phosphocholine(1+).